Reaction: (2E)-hexadecenoyl-CoA (MNXM1104633) + H(+) (MNXM1) + NADPH (MNXM738702) = hexadecanoyl-CoA (MNXM1106160) + NADP(+) (MNXM5)
Mass and charge balanced.
Compounds:
- (2E)-hexadecenoyl-CoA (MNXM1104633; chebi:61526), C37H60N7O17P3S, charge -4, SMILES CCCCCCCCCCCCC/C=C/C(=O)SCCNC(=O)CCNC(=O)[C@H](O)C(C)(C)COP(=O)([O-])OP(=O)([O-])OC[C@H]1O[C@@H](N2C=NC3=C2N=CN=C3N)[C@H](O)[C@@H]1OP(=O)([O-])[O-]
- H(+) (MNXM1; mnx:PROTON), H, charge 1, SMILES [H+]
- NADPH (MNXM738702; chebi:57783), C21H26N7O17P3, charge -4, SMILES NC(=O)C1=CN([C@@H]2O[C@H](COP(=O)([O-])OP(=O)([O-])OC[C@H]3O[C@@H](N4C=NC5=C4N=CN=C5N)[C@H](OP(=O)([O-])[O-])[C@@H]3O)[C@@H](O)[C@H]2O)C=CC1
- hexadecanoyl-CoA (MNXM1106160; chebi:57379), C37H62N7O17P3S, charge -4, SMILES CCCCCCCCCCCCCCCC(=O)SCCNC(=O)CCNC(=O)[C@H](O)C(C)(C)COP(=O)([O-])OP(=O)([O-])OC[C@H]1O[C@@H](N2C=NC3=C2N=CN=C3N)[C@H](O)[C@@H]1OP(=O)([O-])[O-]
- NADP(+) (MNXM5; chebi:58349), C21H25N7O17P3, charge -3, SMILES NC(=O)C1=CC=C[N+]([C@@H]2O[C@H](COP(=O)([O-])OP(=O)([O-])OC[C@H]3O[C@@H](N4C=NC5=C4N=CN=C5N)[C@H](OP(=O)([O-])[O-])[C@@H]3O)[C@@H](O)[C@H]2O)=C1

The same reaction in each source database:
- BiGG: Nicotinamide adenine dinucleotide phosphate + Palmitoyl-CoA (n-C16:0CoA) = H+ + Nicotinamide adenine dinucleotide phosphate - reduced + Trans-Hexadec-2-enoyl-CoA
- KEGG: Palmitoyl-CoA + NADP+ <=> trans-Hexadec-2-enoyl-CoA + NADPH + H+
- MetaCyc: palmitoyl-CoA + NADP+ <= (2E)-hexadec-2-enoyl-CoA + NADPH + H+
- Rhea: (2E)-hexadecenoyl-CoA + NADPH + H(+) = hexadecanoyl-CoA + NADP(+)
- SABIO-RK: NADP+ + Palmitoyl-CoA = H+ + NADPH + trans-Hexadec-2-enoyl-CoA
- ModelSEED: NADP + Palmitoyl-CoA = NADPH + H+ + (2E)-Hexadecenoyl-CoA
- ModelSEED: NADPH + H+ + (2E)-Hexadecenoyl-CoA = NADP + Palmitoyl-CoA
- VMH: Nicotinamide adenine dinucleotide phosphate + Palmitoyl-CoA (n-C16:0CoA) => h + Nicotinamide adenine dinucleotide phosphate - reduced + trans-Hexadec-2-enoyl-CoA

Names: Trans-2-enoyl-CoA reductase (NADPH) (C16:0); hexadecanoyl-CoA:NADP+ trans-2-oxidoreductase; trans-hexadec-2-enoyl-CoA reductase; NADPH-dependent trans-2-enoyl-CoA reductase; R01278; acyl-CoA:NADP+ trans-2-oxidoreductase; hexadecanoyl-CoA:NADP+ trans-2-oxidoreductase;; reductase, trans-enoyl coenzyme A; trans-2-enoyl-CoA reductase (NADPH); trans-2-enoyl-CoA reductase (NADPH2); trans-Hexadec-2-enoyl-CoA reductase; rxn636_p; rxn636_m; enoyl-[acyl-carrier-protein] reductase; acyl-CoA dehydrogenase (NADP(+))
EC numbers: 1.3.1.104 (enoyl-[acyl-carrier-protein] reductase); 1.3.1.38 (trans-2-enoyl-CoA reductase (NADPH)); 1.3.1.8 (acyl-CoA dehydrogenase (NADP(+)))
Source identifiers: BiGG ACOAR7m, KEGG R01278, MetaCyc RXN-14194, Rhea 36143, SABIO-RK 1494, ModelSEED rxn00945, ModelSEED rxn33068, ModelSEED rxn33082, VMH r0309
MetaNetX MNXR152845
